# Glycogen storage disease
KEGG disease H00069
Category: Inherited metabolic disorder

Glycogen storage disease (GSD) is an autosomal recessive (all types except IXa and IXd) or X-linked (types IXa and IXd) disorder with symptoms ranging from weakness to growth abnormalities. GSD is caused by a defect in an enzyme gene or a transporter gene involved in glycogen metabolism; types I, VII, and XI for processing of glucose, types II-VI and IX for processing of glycogen, and type 0 for glycogen synthesis. Pompe disease (type II) is a lysosomal storage disease.

Genes:
- (GSD1A) G6PC1 (glucose-6-phosphatase catalytic subunit 1)
- (GSD1B/1C) SLC37A4 (solute carrier family 37 member 4)
- (GSD2I/GSD2L) GAA (alpha glucosidase)
- (GSD3) AGL (amylo-alpha-1,6-glucosidase and 4-alpha-glucanotransferase)
- (GSD4) GBE1 (1,4-alpha-glucan branching enzyme 1)
- (GSD5) PYGM (glycogen phosphorylase, muscle associated)
- (GSD6) PYGL (glycogen phosphorylase L)
- (GSD7) PFKM (phosphofructokinase, muscle)
- (GSD9A) PHKA2 (phosphorylase kinase regulatory subunit alpha 2)
- (GSD9B) PHKB (phosphorylase kinase regulatory subunit beta)
- (GSD9C) PHKG2 (phosphorylase kinase catalytic subunit gamma 2)
- (GSD9D) PHKA1 (phosphorylase kinase regulatory subunit alpha 1)
- (GSD10) PGAM2 (phosphoglycerate mutase 2)
- (GSDXI/FBS) SLC2A2 (solute carrier family 2 member 2)
- (GSD11) LDHA (lactate dehydrogenase A)
- (GSD12) ALDOA (aldolase, fructose-bisphosphate A)
- (GSD13) ENO3 (enolase 3)
- (GSD14) PGM1 (phosphoglucomutase 1)
- (GSD15) GYG1 (glycogenin 1)
- (GSD0A) GYS2 (glycogen synthase 2)
- (GSD0B) GYS1 (glycogen synthase 1)
- (GSDH) PRKAG2 (protein kinase AMP-activated non-catalytic subunit gamma 2)

Pathways:
- Starch and sucrose metabolism (hsa00500)
- Glycolysis / Gluconeogenesis (hsa00010)

Networks:
- Glycogen metabolism (nt06017)

Subgroups:
- von Gierke disease (GSD type Ia)
- Pompe disease (GSD type II)
- Cori disease, Forbe disease (GSD type III)
- Andersen disease (GSD type IV)
- McArdle disease (GSD type V)
- Hers disease (GSD type VI)
- Tarui disease (GSD type VII)
- Phosphorylase kinase deficiency (GSD type IX)
- Glycogen storage disease type X
- Glycogen storage disease type XI
- Glycogen storage disease type XII
- Glycogen storage disease type XIII
- Glycogen storage disease type XIV
- Glycogen storage disease type XV
- Glycogen storage disease type 0a
- Glycogen storage disease type 0b
- Fanconi-Bickel syndrome (FBS)
- Glycogen storage disease of heart (GSDH)

Classification:
- Human diseases in ICD-11 classification > 05 Endocrine, nutritional or metabolic diseases > Metabolic disorders > Inborn errors of metabolism > 5C51  Inborn errors of carbohydrate metabolism
- Pathway-based classification of diseases > Carbohydrate metabolism > nt06017  Glycogen metabolism

Comment:
- Additional genes for phosphorylase kinase, which activates glycogen phosphorylase, may also be involved.

Cross-references:
- ICD-11: 5C51.3
- MeSH: D006008

References:
- Ozen H. Glycogen storage diseases: new perspectives. World J Gastroenterol 13:2541-53 (2007) doi:10.3748/wjg.v13.i18.2541
- Shin YS. Glycogen storage disease: clinical, biochemical, and molecular heterogeneity. Semin Pediatr Neurol 13:115-20 (2006) doi:10.1016/j.spen.2006.06.007
- Chou JY et al. Type I glycogen storage diseases: disorders of the glucose-6-phosphatase complex. Curr Mol Med 2:121-43 (2002) PMID:11949931 [GSD type I]
- Raben N et al. Acid alpha-glucosidase deficiency (glycogenosis type II, Pompe disease). Curr Mol Med 2:145-66 (2002) PMID:11949932 [GSD type II]
- Shen JJ and Chen YT. Molecular characterization of glycogen storage disease type III. Curr Mol Med 2:167-75 (2002) PMID:11949933 [GSD type III]
- Moses SW and Parvari R. The variable presentations of glycogen storage disease type IV: a review of clinical, enzymatic and molecular studies. Curr Mol Med 2:177-88 (2002) PMID:11949934 [GSD type IV]
- Dimaur S et al. Myophosphorylase deficiency (glycogenosis type V; McArdle disease). Curr Mol Med 2:189-96 (2002) PMID:11949935 [GSD type V]
- Hendrickx J and Willems PJ. Genetic deficiencies of the glycogen phosphorylase system. Hum Genet 97:551-6 (1996) PMID:8655128 [GSD type IX]
- Santer R et al. Fanconi-Bickel syndrome--a congenital defect of facilitative glucose transport. Curr Mol Med 2:213-27 (2002) PMID:11949937 [GSD type XI]
- Weinstein DA et al. Hepatic glycogen synthase deficiency: an infrequently recognized cause of ketotic hypoglycemia. Mol Genet Metab 87:284-8 (2006) PMID:16337419 [GSD type 0]
- Tsujino S et al. The molecular genetic basis of muscle phosphoglycerate mutase (PGAM) deficiency. Am J Hum Genet 52:472-7 (1993) PMID:8447317 [GSD type X]
- Maekawa M et al. Molecular characterization of genetic mutation in human lactate dehydrogenase-A (M) deficiency. Biochem Biophys Res Commun 168:677-82 (1990) PMID:2334430 [GSD type XI]
- Kreuder J et al. Brief report: inherited metabolic myopathy and hemolysis due to a mutation in aldolase A. N Engl J Med 334:1100-4 (1996) PMID:8598869 [GSD type XII]
- Comi GP et al. Beta-enolase deficiency, a new metabolic myopathy of distal glycolysis. Ann Neurol 50:202-7 (2001) PMID:11506403 [GSD type XIII]
- Stojkovic T et al. Muscle glycogenosis due to phosphoglucomutase 1 deficiency. N Engl J Med 361:425-7 (2009) PMID:19625727 [GSD type XIV]
- Moslemi AR et al. Glycogenin-1 deficiency and inactivated priming of glycogen synthesis. N Engl J Med 362:1203-10 (2010) PMID:20357282 [GSD type XV]
- Burwinkel B et al. Fatal congenital heart glycogenosis caused by a recurrent activating R531Q mutation in the gamma 2-subunit of AMP-activated protein kinase (PRKAG2), not by phosphorylase kinase deficiency. Am J Hum Genet 76:1034-49 (2005) PMID:15877279 [GSD of Heart]
